MNXR96246: Binding of betaglucans with taurodeoxycholate in the intestinal lumen, reducing serum cholsterol levels.

Reaction: Beta-glucans + taurodeoxycholate = Beta glucan-taurodeoxycholic acid complex
Not balanced or not checked.
Compounds:
- Beta-glucans (MNXM163321; biggM:bglc)
- taurodeoxycholate (MNXM9132; chebi:36261), C26H44NO6S, charge -1, SMILES C[C@H](CCC(=O)NCCS(=O)(=O)[O-])[C@H]1CC[C@H]2[C@@H]3CC[C@@H]4C[C@H](O)CC[C@]4(C)[C@H]3C[C@H](O)[C@]12C
- Beta glucan-taurodeoxycholic acid complex (MNXM164591; biggM:gltdechol)

The same reaction in each source database:
- BiGG BGLUTDECHOe (Binding of betaglucans with taurodeoxycholate in the intestinal lumen, reducing serum cholsterol levels.): Beta glucan-taurodeoxycholic acid complex = Beta-glucans + Taurodeoxycholate
